MNXR181203: alcohol dehydrogenase [NAD(P)+]

Reaction: NADH (MNXM10) + Phellandral (MNXM74856) = (R)-(+)-citronellol (MNXM1370708) + NAD(+) (MNXM8)
Not balanced or not checked.
Compounds:
- NADH (MNXM10; chebi:57945), C21H27N7O14P2, charge -2, SMILES NC(=O)C1=CN([C@@H]2O[C@H](COP(=O)([O-])OP(=O)([O-])OC[C@H]3O[C@@H](N4C=NC5=C4N=CN=C5N)[C@H](O)[C@@H]3O)[C@@H](O)[C@H]2O)C=CC1
- Phellandral (MNXM74856; chebi:167401), C10H16O, charge 0, SMILES CC(C)C1CC=C(C=O)CC1
- (R)-(+)-citronellol (MNXM1370708; chebi:10360), C10H20O, charge 0, SMILES CC(C)=CCC[C@@H](C)CCO
- NAD(+) (MNXM8; chebi:57540), C21H26N7O14P2, charge -1, SMILES NC(=O)C1=CC=C[N+]([C@@H]2O[C@H](COP(=O)([O-])OP(=O)([O-])OC[C@H]3O[C@@H](N4C=NC5=C4N=CN=C5N)[C@H](O)[C@@H]3O)[C@@H](O)[C@H]2O)=C1
EC numbers: 1.1.1.71 (alcohol dehydrogenase [NAD(P)(+)])

The same reaction in each source database:
- ModelSEED rxn35867 (alcohol dehydrogenase [NAD(P)+]; ALCOHOL-DEHYDROGENASE-NADP+-RXN.c.metaexp.CPD-12467_CPD-12877_NAD_NADH; alcohol dehydrogenase [NAD(P)]; alcohol:NAD(P)+ oxidoreductase; aldehyde reductase (NADPH/NADH); retinal reductase): NAD + beta-Citronellol = NADH + 3 H+ + 4-isopropylcyclohexenecarbaldehyde
